# UBE2I (ubiquitin conjugating enzyme E2 I)

Organism: Homo sapiens
Source: PhosphoSitePlus regulatory sites

Modified sites with a known effect (9):
- K14 sumoylation: SRLAQERkAWRKDHP | domain UQ_con | function: sumoylation; molecular association, regulation; intracellular localization; enzymatic activity, induced | protein binding: DAXX (induced); IPO13 (induced); SP100 (induced); RASD2 (induced) | PMID 18691969; 19635459; 20424159; 21139563
- K18 sumoylation: QERKAWRkDHPFGFV | domain UQ_con | function: molecular association, regulation; intracellular localization | process: signaling pathway regulation | protein binding: IPO13 (induced) | note: TTR specifically modulates general protein SUMOylation | PMID 21139563; 27501389
- T35 phosphorylation: PTKNPDGtMNLMNWE | domain UQ_con | function: sumoylation | process: cell growth, induced; transcription, induced | note: induces global sumoylation | PMID 25867063
- K49 sumoylation: ECAIPGKkGTPWEGG | domain UQ_con | function: sumoylation; molecular association, regulation | process: signaling pathway regulation | protein binding: RASD2 (induced) | note: TTR specifically modulates general protein SUMOylation; RASD2 enhances sumoylation, induces sumoylation of SP100 | PMID 20424159; 27501389
- K65 acetylation: FKLRMLFkDDYPSSP | domain UQ_con | function: sumoylation; molecular association, regulation; protein conformation | protein binding: CAPN2 (disrupted); CBP (disrupted); ELK1 (disrupted) | note: disruption of the binding affinity of Ubc9 to NDSM residues, such as  in Calpain2, Elk1, and CBP, but not with non-NDSM | PMID 23395904; 29234076
- K65 sumoylation: FKLRMLFkDDYPSSP | domain UQ_con | process: signaling pathway regulation | note: TTR specifically modulates general protein SUMOylation | PMID 27501389
- S71 phosphorylation: FKDDYPSsPPKCKFE | domain UQ_con | function: molecular association, regulation; protein stabilization; enzymatic activity, induced | protein binding: PLK1 (induced) | PMID 22407595; 22509284; 29166606
- K153 sumoylation: KRVRAQAkKFAPS__ | function: sumoylation; molecular association, regulation | protein binding: RASD2 (induced) | note: RASD2 enhances sumoylation, induces sumoylation of SP100 | PMID 20424159
- K154 sumoylation: RVRAQAKkFAPS___ | process: signaling pathway regulation | note: TTR specifically modulates general protein SUMOylation | PMID 27501389

Protein type: EC 6.3.2.-; EC 6.3.2.19; Ligase; Nuclear receptor co-regulator; SUMO LIGASE; SUMO conjugating system; SUMO ligase; UBIQUITIN LIGASE; Ubiquitin conjugating system; Ubiquitin ligase
UniProt: P63279
